Pathway figure: Autophagy’s dual-edge effect on NF-KB and PI resistance
Paper: Interplay between proteasome inhibitors and NF-κB pathway in leukemia and lymphoma: a comprehensive review on challenges ahead of proteasome inhibitors. Mahdi Pakjoo, et al. Cell Commun Signal. 2024;22(NA). PMC10851565, F3
Candidate Homo sapiens genes, from OCR of the figure and alias matching: MYD88, IRAK1, IRAK4, TAB2, TAB3, CYLD, REL, TRADD, OTULIN, VCAM1, SYK, ATM, ULK1, ICAM1, RELB, ATG12

Caption: Autophagy’s dual-edge effect on NF-KB and PI resistance. In a physiological context, autophagy can impede the progression of malignancies by eliminating accumulated oncoproteins and inducing autophagic cell death. NF-KB, on the other hand, is primarily activated through canonical and non-canonical pathways, promoting cell survival during cellular stress conditions. PIs have the ability to hinder both of these NF-KB activating pathways, leading to apoptosis induction. However, various mechanisms that stimulate autophagy can give rise to resistance against PIs and cell death by degrading IKK-B and activating NF-KB
